SEED subsystem: Proteolysis in bacteria, ATP-dependent

The cytosolic pathway leading to release of amino acids from an intact protein can be divided into two parts based on the utilization of metabolic energy: the proximal ATP-dependent steps are followed by ATP-independent events. This basic model of protein unfolding followed by degradation is conserved in eubacteria, archaea and eukaryotes and involves several steps (for the best review see Ref.1). First, ATP-dependent enzymes are responsible for the recognition, unfolding and cleavage of substrate proteins into large peptides. These enzymes harbor a domain conferring ATPase activity, belonging to the ATPase family associated with various cellular activities (AAA) in the same polypeptide (e.g., Lon) or associated with a different polypeptide-containing ATPase activity (e.g., ClpA, ClpX, ClpY, 19S regulator). Substrat proteins are unfolded by regulators via conformational changes driven by ATP hydrolysis. Next, unfolded substrate proteins are actively translocated into the proteolytic chambers present in the proteases, which make the initial cuts to generate large peptides. These are cleaved into smaller peptides and, finally, into amino acids, which are recycled into the cellular pool. The ATP-independent steps of the cytosolic protein degradation pathway are often referred to as “downstream processing of peptides”.

======Variant codes:========================

1 - Lon + ClpP + ClpQY
2 - Lon + ClpP (no heat shock operon ClpQY);
3 - Lon is absent (like in many Gram-positive bacteria);
4 - ClpP is absent;
5 - just ClpP (no Lon and ClpQY) (like in Synechococcus);
6 - just Lon

Literature:
Self-compartmentalized bacterial proteases and pathogenesis. Butler SM Molecular microbiology 2006 May, PMID 16629660